IGKV1-33: pathway-derived functional interactions
Reactome functional interaction network. Organism: Homo sapiens.

- IGKV1-33 acts on [catalysis, same complex, shared input] VAV2, VAV3.
- IGKV1-33 acts on [catalysis] C2, C4A, C4B, GAB2, GRAP2, ITK, LAT, LAT2, LCP2, PRKCQ, RAC1, SHC1, TEC.
- IGKV1-33 acts on and is acted on by [activation, catalysis, same complex, shared input] C1QA, C1QB, C1QC.
- IGKV1-33 acts on and is acted on by [catalysis, same complex, shared input] BLNK, BTK, CD247, CD3G, CD79A, CD79B, FCGR1A, FCGR2A, FCGR3A, GRB2, IGHD, IGHG1, IGHG2, IGHG3, IGHG4, IGHM, IGHV, IGHV1-2, IGHV1-46, IGHV1-69, IGHV2-5, IGHV2-70, IGHV3-11, IGHV3-13, IGHV3-23, IGHV3-30, IGHV3-33, IGHV3-48, IGHV3-53, IGHV3-7, IGHV3-9, IGHV4-34, IGHV4-39, IGHV4-59, IGHV7-81, IGKC, NCK1, PLCG1, PLCG2, SH3KBP1, SOS1, VAV1.
- IGKV1-33 acts on and is acted on by [catalysis, shared input] IGKV1-12, IGKV1-16, IGKV1-17, IGKV1-39, IGKV1-5, IGKV1D-12, IGKV1D-16, IGKV2-29, IGKV2-30, IGKV2D-28, IGKV2D-30, IGKV2D-40, IGKV3-11, IGKV3-15, IGKV3-20, IGKV3D-20, IGKV4-1, IGKV5-2, IGLC1, IGLC2, IGLC3, IGLC6, IGLC7, IGLV, IGLV1-40, IGLV1-44, IGLV1-47, IGLV1-51, IGLV2-11, IGLV2-14, IGLV2-23, IGLV2-8, IGLV3-1, IGLV3-19, IGLV3-21, IGLV3-25, IGLV3-27, IGLV6-57, IGLV7-43, V1-11, V1-13, V1-16, V1-20, V1-3, V1-5, V1-7, V1-9, V2-11, V2-15, V2-17, V2-19, V2-8, V3-2, V3-3, V3-4, V4-1, V4-2, V4-6, V5-1, V5-4, V5-6.
- IGKV1-33 inhibits (-) and is acted on by [catalysis, inhibition, same complex] LYN.
- IGKV1-33 inhibits (-) and is acted on by [catalysis, inhibition] BLK, FYN.
- IGKV1-33 is acted on by [activation] CRP.
- IGKV1-33 is acted on by [catalysis, inhibition, same complex, shared input] SYK.
- IGKV1-33 is acted on by [catalysis] FGR, HCK, SRC, YES1.
- IGKV1-33 is functionally linked, without direction, to [same complex, same reaction, shared input] CD22, PTPN6.
- IGKV1-33 is functionally linked, without direction, to [same complex, shared input] CRK, DOCK1, ELMO1, ELMO2, FCAMR, FCER1A, FCER1G, FCGR2B, MS4A2, PIK3CA, PIK3CB, PIK3R1, PIK3R2, SERPING1.
- IGKV1-33 is functionally linked, without direction, to [same complex] AMBP, C1R, C1S, IGHA1, IGHA2, IGHE, JCHAIN.
- IGKV1-33 is functionally linked, without direction, to [shared input] ACTR2, ACTR3, ARPC1A, ARPC1B, ARPC2, ARPC3, ARPC4, ARPC5, MYH2, MYO1C.